Normal and deregulated isocitrate dehydrogenase (IDH) signaling in cancer
IDH Signalling Pathway in Cholangiocarcinoma: From Biological Rationale to Therapeutic Targeting. Massimiliano Salati, et al. Cancers (Basel). 2020 Nov;12(11):3310. PMC7696955, F2

Normal and deregulated isocitrate dehydrogenase (IDH) signaling in cancer. Abbreviations: wt IDH1/2, wild-type isocitrate dehydrogenases 1 and 2; mut IDH1/2, mutant isocitrate dehydrogenases 1 and 2; TET, ten-eleven translocation.

Automatic matches of the figure's words to Homo sapiens gene names (unchecked): IDH1, IDH2
